MNXR191943: D-glyceraldehyde-3-phosphate:NAD+ oxidoreductase (phosphorylating)

Reaction: NADH + (2R)-3-phospho-glyceroyl phosphate + H(+) = D-glyceraldehyde 3-phosphate + NAD(+) + phosphate
Mass and charge balanced.
Compounds:
- NADH (MNXM10; chebi:57945), C21H27N7O14P2, charge -2, SMILES NC(=O)C1=CN([C@@H]2O[C@H](COP(=O)([O-])OP(=O)([O-])OC[C@H]3O[C@@H](N4C=NC5=C4N=CN=C5N)[C@H](O)[C@@H]3O)[C@@H](O)[C@H]2O)C=CC1
- (2R)-3-phospho-glyceroyl phosphate (MNXM1364464; chebi:57604), C3H4O10P2, charge -4, SMILES O=C(OP(=O)([O-])[O-])[C@H](O)COP(=O)([O-])[O-]
- H(+) (MNXM1; mnx:PROTON), H, charge 1, SMILES [H+]
- D-glyceraldehyde 3-phosphate (MNXM1372045; chebi:59776), C3H5O6P, charge -2, SMILES O=C[C@H](O)COP(=O)([O-])[O-]
- NAD(+) (MNXM8; chebi:57540), C21H26N7O14P2, charge -1, SMILES NC(=O)C1=CC=C[N+]([C@@H]2O[C@H](COP(=O)([O-])OP(=O)([O-])OC[C@H]3O[C@@H](N4C=NC5=C4N=CN=C5N)[C@H](O)[C@@H]3O)[C@@H](O)[C@H]2O)=C1
- phosphate (MNXM9; chebi:43474), HO4P, charge -2, SMILES [H]OP(=O)([O-])[O-]
EC numbers: 1.2.1.12 (glyceraldehyde-3-phosphate dehydrogenase (phosphorylating)); 1.2.1.13 (glyceraldehyde-3-phosphate dehydrogenase (NADP(+)) (phosphorylating)); 1.2.1.59 (glyceraldehyde-3-phosphate dehydrogenase (NAD(P)(+)) (phosphorylating))

The same reaction in each source database:
- KEGG R01061 (D-glyceraldehyde-3-phosphate:NAD+ oxidoreductase (phosphorylating)): D-Glyceraldehyde 3-phosphate + Orthophosphate + NAD+ <=> 3-Phospho-D-glyceroyl phosphate + NADH + H+
- MetaCyc GAPOXNPHOSPHN-RXN: D-glyceraldehyde 3-phosphate + phosphate + NAD+ <=> H+ + 3-phospho-D-glyceroyl phosphate + NADH
- Rhea 10300: D-glyceraldehyde 3-phosphate + phosphate + NAD(+) = (2R)-3-phospho-glyceroyl phosphate + NADH + H(+)
- SABIO-RK 7844: D-Glyceraldehyde 3-phosphate + Phosphate + NAD+ = NADH + H+ + 3-Phospho-D-glyceroyl phosphate
- ModelSEED rxn00781 (D-glyceraldehyde-3-phosphate:NAD+ oxidoreductase (phosphorylating); 3-phosphoglyceraldehyde dehydrogenase; D-Glyceraldehyde-3-phosphate:NAD+ oxidoreductase(phosphorylating); GAPDH; Glyceraldehyde 3-phosphate dehydrogenase (phosphorylating); NAD+-dependent glyceraldehyde phosphate dehydrogenase; NAD-dependent glyceraldehyde-3-phosphate dehydrogenase; NADH-glyceraldehyde phosphate dehydrogenase; R01061; Triosephosphate dehydrogenase; dehydrogenase, glyceraldehyde phosphate; glyceraldehyde 3-phosphate dehydrogenase; glyceraldehyde 3-phosphate dehydrogenase (phosphorylating); glyceraldehyde 3-phosphate oxidation; glyceraldehyde phosphate dehydrogenase (NAD+); glyceraldehyde-3-P-dehydrogenase; glyceraldehyde-3-phosphate dehydrogenase; glyceraldehyde-3-phosphate dehydrogenase (NAD); glyceraldehyde-3-phosphate dehydrogenase (NAD+); glyceraldehyde-3-phosphate dehydrogenase (phosphorylating); glyceraldehyde-3-phosphatedehydrogenase; phosphoglyceraldehyde dehydrogenase; triosephosphate dehydrogenase): NAD + Phosphate + Glyceraldehyde3-phosphate = NADH + H+ + 1,3-Bisphospho-D-glycerate
- ModelSEED rxn19762 (NAD+-dependent glyceraldehyde phosphate dehydrogenase; 3-phosphoglyceraldehyde dehydrogenase; D-Glyceraldehyde-3-phosphate:NAD+ oxidoreductase(phosphorylating); D-glyceraldehyde-3-phosphate:NAD+ oxidoreductase (phosphorylating); GAPDH; GAPOXNPHOSPHN-RXN.d; Glyceraldehyde 3-phosphate dehydrogenase (phosphorylating); NAD-dependent glyceraldehyde-3-phosphate dehydrogenase; NADH-glyceraldehyde phosphate dehydrogenase; Triosephosphate dehydrogenase; dehydrogenase, glyceraldehyde phosphate; glyceraldehyde 3-phosphate dehydrogenase; glyceraldehyde 3-phosphate dehydrogenase (phosphorylating); glyceraldehyde 3-phosphate oxidation; glyceraldehyde phosphate dehydrogenase (NAD+); glyceraldehyde-3-P-dehydrogenase; glyceraldehyde-3-phosphate dehydrogenase; glyceraldehyde-3-phosphate dehydrogenase (NAD); glyceraldehyde-3-phosphate dehydrogenase (NAD+); glyceraldehyde-3-phosphate dehydrogenase (phosphorylating); glyceraldehyde-3-phosphatedehydrogenase; phosphoglyceraldehyde dehydrogenase; triosephosphate dehydrogenase): NAD + Phosphate + Glyceraldehyde3-phosphate = NADH + H+ + 1,3-Bisphospho-D-glycerate
- ModelSEED rxn27871 (NAD-dependent glyceraldehyde-3-phosphate dehydrogenase; 3-phosphoglyceraldehyde dehydrogenase; D-Glyceraldehyde-3-phosphate:NAD+ oxidoreductase(phosphorylating); D-glyceraldehyde-3-phosphate:NAD+ oxidoreductase (phosphorylating); GAPDH; GAPOXNPHOSPHN-RXN.m; Glyceraldehyde 3-phosphate dehydrogenase (phosphorylating); NAD+-dependent glyceraldehyde phosphate dehydrogenase; NADH-glyceraldehyde phosphate dehydrogenase; Triosephosphate dehydrogenase; dehydrogenase, glyceraldehyde phosphate; glyceraldehyde 3-phosphate dehydrogenase; glyceraldehyde 3-phosphate dehydrogenase (phosphorylating); glyceraldehyde 3-phosphate oxidation; glyceraldehyde phosphate dehydrogenase (NAD+); glyceraldehyde-3-P-dehydrogenase; glyceraldehyde-3-phosphate dehydrogenase; glyceraldehyde-3-phosphate dehydrogenase (NAD); glyceraldehyde-3-phosphate dehydrogenase (NAD+); glyceraldehyde-3-phosphate dehydrogenase (phosphorylating); glyceraldehyde-3-phosphatedehydrogenase; phosphoglyceraldehyde dehydrogenase; triosephosphate dehydrogenase): NAD + Phosphate + Glyceraldehyde3-phosphate = NADH + H+ + 1,3-Bisphospho-D-glycerate
- ModelSEED rxn38113 (GAPOXNPHOSPHN-RXN.n; 3-phosphoglyceraldehyde dehydrogenase; D-Glyceraldehyde-3-phosphate:NAD+ oxidoreductase(phosphorylating); D-glyceraldehyde-3-phosphate:NAD+ oxidoreductase (phosphorylating); GAPDH; Glyceraldehyde 3-phosphate dehydrogenase (phosphorylating); NAD+-dependent glyceraldehyde phosphate dehydrogenase; NAD-dependent glyceraldehyde-3-phosphate dehydrogenase; NADH-glyceraldehyde phosphate dehydrogenase; Triosephosphate dehydrogenase; dehydrogenase, glyceraldehyde phosphate; glyceraldehyde 3-phosphate dehydrogenase; glyceraldehyde 3-phosphate dehydrogenase (phosphorylating); glyceraldehyde 3-phosphate oxidation; glyceraldehyde phosphate dehydrogenase (NAD+); glyceraldehyde-3-P-dehydrogenase; glyceraldehyde-3-phosphate dehydrogenase; glyceraldehyde-3-phosphate dehydrogenase (NAD); glyceraldehyde-3-phosphate dehydrogenase (NAD+); glyceraldehyde-3-phosphate dehydrogenase (phosphorylating); glyceraldehyde-3-phosphatedehydrogenase; phosphoglyceraldehyde dehydrogenase; triosephosphate dehydrogenase): NAD + Phosphate + Glyceraldehyde3-phosphate = NADH + H+ + 1,3-Bisphospho-D-glycerate
- VMH GAPD: hydrogenphosphate + Nicotinamide adenine dinucleotide + Glyceraldehyde 3-phosphate => h + Nicotinamide adenine dinucleotide - reduced + 3-Phospho-D-glyceroyl phosphate
